# type III protein arginine methyltransferase
EC 2.1.1.321
Class: Transferases > Transferring one-carbon groups > Methyltransferases
Systematic name: S-adenosyl-L-methionine:[protein]-L-arginine N-methyltransferase ([protein]-Nomega-methyl-L-arginine-forming)
Also called: PRMT7 (gene name)

Reaction
- S-adenosyl-L-methionine + [protein]-L-arginine = S-adenosyl-L-homocysteine + [protein]-Nomega-methyl-L-arginine

Reactions in KEGG
- S-Adenosyl-L-methionine + Protein-L-arginine <=> S-Adenosyl-L-homocysteine + Protein N(omega)-methyl-L-arginine (R11216)

Substrates
- S-adenosyl-L-methionine; protein-L-arginine

Products
- S-adenosyl-L-homocysteine; [protein]-Nomega-methyl-L-arginine

Comment
- Type III protein arginine methyltransferases catalyse the single methylation of one of the terminal nitrogen atoms of the guanidino group in an L-arginine residue within a protein. Unlike type I and type II protein arginine methyltransferases, which also catalyse this reaction, type III enzymes do not methylate the substrate any further. cf. EC 2.1.1.319, type I protein arginine methyltransferase, EC 2.1.1.320, type II protein arginine methyltransferase, and EC 2.1.1.322, type IV protein arginine methyltransferase.

Orthologs
- type III protein arginine methyltransferase (PRMT7, K11438): human PRMT7; Arabidopsis PRMT7

History
- EC 2.1.1.321 created 2015

References
- Miranda TB et al. PRMT7 is a member of the protein arginine methyltransferase family with a distinct substrate specificity. J Biol Chem 279:22902-7 (2004) PMID:15044439
- Gonsalvez GB et al. Two distinct arginine methyltransferases are required for biogenesis of Sm-class  ribonucleoproteins. J Cell Biol 178:733-40 (2007) PMID:17709427
- Feng Y et al. Substrate specificity of human protein arginine methyltransferase 7 (PRMT7): the  importance of acidic residues in the double E loop. J Biol Chem 289:32604-16 (2014) PMID:25294873
